far-2, Protein FAR-2 (Caenorhabditis elegans)

Lipid-related gene in the LIPID MAPS Proteome Database (LMP007971). Gene ID 176284. UniProt P34383.

Synonyms: CELE_F02A9.3
Alternate names: Protein FAR-2
Function: Probably binds lipids. {ECO:0000250}.
Similarity: Belongs to the fatty-acid and retinol-binding protein (FARBP) family. {ECO:0000305}.
Subcellular Location: Secreted {ECO:0000250}.
GO function: fatty acid binding (ISS); retinol binding (ISS)
GO component: extracellular region (IEA)
Domains: Nematode fatty acid retinoid binding